Curated chemical-gene interactions, Comparative Toxicogenomics Database
Organism: Oryctolagus cuniculus

Interactions in context:
- the compound binds to and results in decreased activity of EDNRA protein (PMID 17578707)
- the compound binds to and results in decreased activity of EDNRB protein (PMID 17578707)

Compound: PD 145065 (MeSH C082887)
